tumor suppressor arf inhibits ribosomal biogenesis
Signed pathway graph from BioCarta. Organism: Homo sapiens.
Genes (17): ABL1, AKT1, ATM, CDKN2A, DHTKD1, DNAJB1P1, E2F1, HSPA1A, MDM2, MYC, NFKBIB, RAC1, RB1, TBX2, TP53, TWIST1, UBE2A

response to radiation activates or gives rise to (+) TP53; ATM
response to radiation activates transcription of (+) MDM2
ATM activates or gives rise to (+) TP53
ABL1 activates transcription of (+) CDKN2A
AKT1 activates or gives rise to (+) MDM2
CK-1 activates or gives rise to (+) TP53
E1A activates transcription of (+) CDKN2A
E2F1 activates transcription of (+) CDKN2A
MYC activates transcription of (+) CDKN2A
RNA POL I/rRNA TFs activates transcription of (+) 5.8 S rRNA
TBX2 represses transcription of (-) CDKN2A
TWIST1 represses transcription of (-) CDKN2A
ubiquitin/p53 promotes (+) protein ubiquitination (process)
CDKN2A activates or gives rise to (+) PI3K; RB1
CDKN2A promotes (+) degradation (process); response to oxidative stress (process)
CDKN2A suppresses (-) ribosome biogenesis (process)
RB1 represses transcription of (-) 5.8 S rRNA
PI3K activates or gives rise to (+) RAC1
TP53 is released or formed from response to radiation, p53/I-kappa-B-beta
TP53 activates transcription of (+) MDM2
TP53 represses transcription of (-) 5.8 S rRNA; CDKN2A
p53/I-kappa-B-beta is a complex of response to radiation, NFKBIB, TP53
MDM2 promotes (+) degradation (process)
ubiquitin/p53/E2 is a complex of HSPCA, HSPA1A, HSP40, MDM2, ubiquitin, UBE2A, TP53
ubiquitin/p53/E2 promotes (+) protein ubiquitination (process)
5.8 S rRNA promotes (+) ribosome biogenesis (process)